Pathway: L-threonine biosynthesis
Organism: Escherichia coli O8 (strain IAI1)

Class: Amino-acid biosynthesis

Sub-pathway: L-threonine from L-aspartate
Step 4 of 5: Homoserine kinase, gene thrB (ECIAI1_0003), UniProt B7M0A0, EC 2.7.1.39
  L-homoserine + ATP = O-phospho-L-homoserine + ADP + H(+) [RHEA:13985]
  Location: Cytoplasm
  Function: Catalyzes the ATP-dependent phosphorylation of L-homoserine to L-homoserine phosphate.
  Evidence for the pathway: by sequence model
